Overview of astrocytic metabolism
The Astrocyte: Powerhouse and Recycling Center. Bruno Weber, et al. Cold Spring Harb Perspect Biol. 2015 Dec;7(12):a020396. PMC4665076, F1

Overview of astrocytic metabolism. (Inset) Astrocytes (green) reside between blood vessels (red) and neurons (yellow). Neurons and oligodendrocytes (blue) are not in direct contact with vessels. Astrocytes form metabolic domains and are coupled by gap junctions, through which they exchange metabolites and ions. Energy: The main energy substrate of the brain is glucose (glc), which crosses the endothelium and enters astrocytes via the glucose transporter GLUT1. Glucose is converted by glycolysis into pyruvate (pyr), which is oxidized to CO2 by the mitochondrial Krebs cycle, producing NADH and then ATP. Pyruvate also generates lactate (lac), which is shuttled via monocarboxylate transporters MCT4 and MCT2 to be used as an energy substrate by neurons. Astrocytes store energy in the form of glycogen. A fast mechanism of neuronal energization is redox cycling, whereby astrocytic lactate is exchanged for neuronal pyruvate, with the net transfer of one energy-rich NADH per cycle. Neurons capture glucose via the glucose transporter GLUT3 to be metabolized via glycolysis and the pentose phosphate pathway (PPP) to promote antioxidation. Neurotransmission: Glutamate and γ-aminobutyric acid (GABA) are captured by astrocytic excitatory amino acid transporters (EAAT) and GAT, respectively, converted into glutamine and shuttled back to neurons for recycling via multiple astrocytic and neuronal transporters (SN1, SAT/ATA, and others). Biosynthesis: Glucose diverted through the astrocytic PPP generates NADPH and precursors for the synthesis of nucleotides and amino acids. Pyruvate is carboxylated into the Krebs cycle intermediate oxaloacetate (OAA), which is a precursor of multiple biosynthetic pathways in astrocytes and, through shuttling of glutamine, is also the main precursor for neuronal biosynthesis. Waste recycling: Reactive oxygen species (ROS) in neurons are scavenged by ascorbate (AA) with the production of dehydroascorbic acid (DHA), which diffuses through the glucose transporters toward astrocytes to be recycled into AA, and is returned to neurons via anion channels and the SVCT2. Glutathione (GSH) reacts with ROS to generate glutathione disulfide (GSSG), or with xenobiotics to generate conjugated glutathione (GS-X), both of which are discarded via multidrug resistance proteins (MDR). GSH synthesized and released by astrocytes is cleaved in the interstice to cysteine, which controls the neuronal synthesis of GSH. Ammonia (NH3) released by the deamidation of glutamine into glutamate leaves neurons by an unknown pathway and is captured as ammonium (NH4+) by K+ channels in astrocytes, where it is recycled by glutamine synthase. Some nitrogen is returned to astrocytes in the form of alanine and other amino acids (not shown). K+ released by neurons during synaptic activity enters astrocytes via K+ channels and the Na+/K+ ATPase. Methylglyoxal is a side product of glycolysis, which is detoxified mostly in astrocytes by the glyoxalase system.
